Fenfluramine
Rattus norvegicus, Comparative Toxicogenomics Database, MeSH D005277

Fenfluramine results in increased expression of protein:
- Fos (PMID 9452197)

Fenfluramine results in increased secretion of protein:
- Prl (PMID 1678730)

Interactions in context:
- Fluoxetine inhibits the reaction [Fenfluramine results in increased expression of FOS protein] (PMID 9452197)
- N-chlorophenylalanine inhibits the reaction [Fenfluramine results in increased expression of FOS protein] (PMID 9452197)
- Clonidine inhibits the reaction [Fenfluramine results in increased secretion of PRL protein] (PMID 1678730)
- talipexole inhibits the reaction [Fenfluramine results in increased secretion of PRL protein] (PMID 1678730)

Effects on cell and tissue processes:
- Fenfluramine results in decreased monoatomic ion transport, in Pulmonary Artery, Myocytes, Smooth Muscle (PMID 9950882)
